EC 3.4.15.1: peptidyl-dipeptidase A (BRENDA) (part 11 of 18)
Reaction: release of a C-terminal dipeptide, oligopeptide-/-Xaa-Yaa, when Xaa is not Pro, and Yaa is neither Asp nor Glu. Thus, conversion of angiotensin I to angiotensin II, with increase in vasoconstrictor activity, but no action on angiotensin II
Inhibitors (-) in Oryctolagus cuniculus: Gly-L-Ile-Hyp-Gly-L-Glu-L-Arg-Gly-L-Pro-L-Val-Gly-L-Pro-L-Ser-Gly [Saiga 2008]; Gly-L-Leu-Hyp-Gly-L-Ser-L-Arg-Gly-L-Glu-L-Arg-Gly-L-Leu-Hyp-Gly [Saiga 2008]; chicken collagen hydrolysates possess ACE-inhibitory activities, chicken collagen hydrolysates inhibit about 30% of the activity of ACE, whereas further enzymatic treatment doubles their activities [Saiga 2008]; autolysis of protein isolates from vascular bundle and inner tuber tissues of potato (Solanum tuberosum) enhances the inhibition of the angiotensin converting enzyme I, the highest inhibitory activities (50% reduction in ACE activity achieved following autolysis at a protein concentration of 0.36 mg/ml) are measured in tubers after 5-6 months of storage prior to sprouting, the rate of ACE inhibition is positively correlated with protease activity in tuber tissues [Maekinen 2008]; soybean flour hydrolysate and soybean ACE inhibitory peptides have an inhibitory effect towards ACE, adding isoflavones into both soybean flour hydrolysate and soybean ACE inhibitory peptide samples to a concentration of as high as 31.5% (w/w) does not affect ACE inhibitory activity [Wu 2008]; L-Glu-L-Arg-L-Tyr-L-Pro-L-Ile [Majumder 2009]; L-Ile-L-Pro-L-Phe [Majumder 2009]; L-Leu-L-Pro-L-Phe [Majumder 2009]; L-Met-L-Pro-L-Phe [Majumder 2009]; L-Thr-L-Thr-L-Ile [Majumder 2009]; L-Tyr-L-Thr-L-Ala-Gly-L-Val [Majumder 2009]; L-Val-L-Asp-L-Phe [Majumder 2009]; 2-hydroxyemodin 1-methylether (47.52% inhibition at 1.63 ng/ml) [Hyun 2009]; alaternin (24.26% inhibition at 1.63 ng/ml) [Hyun 2009]; captopril (87.87% inhibition at 1.63 ng/ml) [Hyun 2009]; emodin (45.79% inhibition at 1.63 ng/ml) [Hyun 2009]; gluco-aurantioobtusin (competitive inhibitor, 137.62% inhibition at 1.63 ng/ml) [Hyun 2009]; ACE is not inhibited by gluco-obtusifolin, obtusifolin, aurantioobtusin, cassitoroside, toralactone gentiobioside, chrysophanol triglucoside, questin, and cassiaside; both of the methanol extracts from the raw and roasted Cassia tora seeds exhibit significant inhibitory properties against ACE, demonstrating more than 50% inhibition at a concentration of 0.16393 mg/ml [Hyun 2009]; L-Ala-L-Trp [Pentzien 2008]; L-Val-L-Phe [Pentzien 2008]; caffeic acid [Geng 2010, Al Shukor 2013]; caffeoyl acetate [Geng 2010]; chlorogenic acid [Geng 2010]; ferulic acid [Geng 2010, Al Shukor 2013]; inhibitor structure-activity relationship, overview [Geng 2010]; resveratrol [Geng 2010, Al Shukor 2013]; (2E)-3-(3-amino-4-methoxyphenyl)-1-(3,4,5-trimethoxyphenyl)prop-2-en-1-one [Bonesi 2010]
Inhibitors (-) in Oryctolagus cuniculus: (2E)-3-(3-fluoro-4-methoxyphenyl)-1-(3,4,5-trimethoxyphenyl)prop-2-en-1-one [Bonesi 2010]; (2E)-3-(3-hydroxy-4-methoxyphenyl)-1-(3,4,5-trimethoxyphenyl)prop-2-en-1-one [Bonesi 2010]; (2E)-3-(3-hydroxy-4-nitrophenyl)-1-(3,4,5-trimethoxyphenyl)prop-2-en-1-one [Bonesi 2010]; (2E)-3-(3-methoxyphenyl)-1-(3,4,5-trimethoxyphenyl)prop-2-en-1-one [Bonesi 2010]; (2E)-3-(4-hydroxy-3-methoxyphenyl)-1-(3,4,5-trimethoxyphenyl)prop-2-en-1-one [Bonesi 2010]; (2E)-3-(4-methoxy-3-nitrophenyl)-1-(3,4,5-trimethoxyphenyl)prop-2-en-1-one [Bonesi 2010]; (2E)-3-(4-methoxyphenyl)-1-(3,4,5-trimethoxyphenyl)prop-2-en-1-one [Bonesi 2010]; (2E)-3-phenyl-1-(3,4,5-trimethoxyphenyl)prop-2-en-1-one [Bonesi 2010]; 1-methyl-5-phenyl-3-(3,4,5-trimethoxyphenyl)-4,5-dihydro-1H-pyrazole [Bonesi 2010]; 2-methoxy-4-[1-methyl-3-(3,4,5-trimethoxyphenyl)-4,5-dihydro-1H-pyrazol-5-yl]phenol [Bonesi 2010]; 2-methoxy-5-[1-methyl-3-(3,4,5-trimethoxyphenyl)-4,5-dihydro-1H-pyrazol-5-yl]aniline [Bonesi 2010]; 2-methoxy-5-[1-methyl-3-(3,4,5-trimethoxyphenyl)-4,5-dihydro-1H-pyrazol-5-yl]phenol [Bonesi 2010]; 5-(3-fluoro-4-methoxyphenyl)-1-methyl-3-(3,4,5-trimethoxyphenyl)-4,5-dihydro-1H-pyrazole [Bonesi 2010]; 5-(3-methoxyphenyl)-1-methyl-3-(3,4,5-trimethoxyphenyl)-4,5-dihydro-1H-pyrazole [Bonesi 2010]; 5-(4-methoxy-3-nitrophenyl)-1-methyl-3-(3,4,5-trimethoxyphenyl)-4,5-dihydro-1H-pyrazole [Bonesi 2010]; 5-(4-methoxyphenyl)-1-methyl-3-(3,4,5-trimethoxyphenyl)-4,5-dihydro-1H-pyrazole [Bonesi 2010]; 5-[1-methyl-3-(3,4,5-trimethoxyphenyl)-4,5-dihydro-1H-pyrazol-5-yl]-2-nitrophenol [Bonesi 2010]; Asp-Asp-Thr-Gly-His-Asp-Phe-Glu-Asp-Thr-Gly-Glu-Ala-Met (an inhibitory peptide from the marine rotifer, Brachionus rotundiformis) [Lee 2009]; ACE inhibitory peptides from the marine rotifer, Brachionus rotundiformis, overview. The hydrolysate is prepared by Alcalase, a-chymotrypsin, Neutrase, papain, and trypsin, inhibitory activities of the different preparateions, overview. Glutamic acid, aspartic acid, proline, glycine and alanine from ACE inhibitory activity peptide are all observed in many other ACE inhibitory peptides. Peptides derived from rotifers may be beneficial as anti-hypertension compounds in functional foods resource [Lee 2009]; ACE-inhibitory protein hydrolysates produced from canola meals, after hydrolysis by different enzymes, IC50 of molecular weight fractions, overview [Wu 2009]; HERDPTHIKWGD (ACE inhibitor peptide B derived from water extracts of bonito protein, glyceraldehyde-3-phosphate dehydrogenase, hydrolysates, tandem multimer expression in and purification from Escherichia coli strain XL1-Blue and BL21(DE3), detailed overview) [Fida 2009]
Inhibitors (-) in Oryctolagus cuniculus: captopril (98.5% inhibition at 0.2 mM) [An 2010]; peimisine (an ACE inhibitory steroidal alkaloid from Fritillaria puqiensis, 20.2% inhibition at 0.2 mM) [An 2010]; puqiedine (an ACE inhibitory steroidal alkaloid from Fritillaria puqiensis, 6.1% inhibition at 0.2 mM) [An 2010]; puqienine A (an ACE inhibitory steroidal alkaloid from Fritillaria puqiensis, 20.4% inhibition at 0.2 mM) [An 2010]; puqienine B (an ACE inhibitory steroidal alkaloid from Fritillaria puqiensis, 24.7% inhibition at 0.2 mM) [An 2010]; puqienine C (an ACE inhibitory steroidal alkaloid from Fritillaria puqiensis, 19.8% inhibition at 0.2 mM) [An 2010]; puqienine D (an ACE inhibitory steroidal alkaloid from Fritillaria puqiensis, 16.5% inhibition at 0.2 mM) [An 2010]; puqienine E (an ACE inhibitory steroidal alkaloid from Fritillaria puqiensis, 72% inhibition at 0.2 mM) [An 2010]; puqietinone (an ACE inhibitory steroidal alkaloid from Fritillaria puqiensis, 9.3% inhibition at 0.2 mM) [An 2010]; Lys-Ala-Phe-Arg (ACE inhibitory peptide derived from Arachis hypogaea protein hydrolysate using digestion by Alcalase, mass spectrometric sequence determination, overview. IC50 value is 0.085 mg/ml) [Guang 2009a]; angiotensin-I converting enzyme inhibitory peptides (activity of hydrolysates, using diverse proteases, from Avena sativa proteins by in silico and in vitro analyses, peptide sequencing, overview) [Cheung 2009]; cyanidin-3-O-beta-D-glucoside (isolated from flower buds of Rosa damascena. Metal ions might be involved in the inhibition) [Kwon 2010]; no inhibition by flavonoid glycosides, isolated from flower buds of Rosa damascena, kaempferol-3-O-beta-D-glucopyranosyl-(1,4)-beta-D-xylopyranoside, i.e. roxyloside A, isoquercitrin, quercetin gentiobioside, and afzelin [Kwon 2010]; cyanidin-3-O-sambubioside (an anthocyanin isolated from Hibiscus sabdariffa calyces, competitive ACE inhibition reducing blood pressure in humans, IC50 is 0.0684 mg/ml) [Ojeda 2010]; delphinidin-3-O-sambubioside (an anthocyanin isolated from Hibiscus sabdariffa calyces, competitive ACE inhibition reducing blood pressure in humans, IC50 is 0.0845 mg/ml) [Ojeda 2010]; enalapril (inhibits corneal angiogenesis in vivo, enalapril treatment causes a notable decrease in corneal neovascularization, and enalapril-treated rabbit corneas showing a lesser degree of blood vessel staining for collagen type IV and lectin, overview) [Sharma 2010]; acteoside (a phenylpropanoid glycoside isolated from ethanolic extracts of seeds of Plantago asiatica, collected from Jiang Xi Province in China. The compound shows ACE inhibitory activity in vitro, structure analysis by NMR, UV, IR and MS) [Geng 2009]
Inhibitors (-) in Oryctolagus cuniculus: isoacteoside (a phenylpropanoid glycoside isolated from ethanolic extracts of seeds of Plantago asiatica, collected from Jiang Xi Province in China. The compound shows ACE inhibitory activity in vitro, structure analysis by NMR, UV, IR and MS) [Geng 2009]; plantainoside D (a phenylpropanoid glycoside isolated from ethanolic extracts of seeds of Plantago asiatica, collected from Jiang Xi Province in China. The compound shows ACE inhibitory activity in vitro, structure analysis by NMR, UV, IR and MS) [Geng 2009]; plantamajoside (a phenylpropanoid glycoside isolated from ethanolic extracts of seeds of Plantago asiatica, collected from Jiang Xi Province in China. The compound shows ACE inhibitory activity in vitro, structure analysis by NMR, UV, IR and MS) [Geng 2009]; screening of ACE inhibitors using the spectrocolorimetric assay method with synthetic substrate 3-hydroxybutyrylglycyl-glycyl-glycine, assay method development and optimization, detailed overview [Lam 2009]; 4-coumaric acid [Al Shukor 2013]; 4-hydroxybenzoic acid [Al Shukor 2013]; benzoic acid [Al Shukor 2013]; catechol [Al Shukor 2013]; ellagic acid [Al Shukor 2013]; epicatechin [Al Shukor 2013]; gallic acid [Al Shukor 2013]; kaempferol [Al Shukor 2013]; phloretin [Al Shukor 2013]; protocatechuic acid [Al Shukor 2013]; pyrogallol [Al Shukor 2013]; quercetin [Al Shukor 2013]; rutin [Al Shukor 2013]; syringic acid [Al Shukor 2013]; Tannic acid [Al Shukor 2013]; trans-cinnamic acid [Al Shukor 2013]; vanillic acid [Al Shukor 2013]; enzyme inhibition kinetics and moelecular docking of patatin-derived peptides. The higher inhibitory potency of PRY might be attributed to formation of more hydrogen bonds with the enzyme's active site or non-active sites that distort the configuration necessary for catalysis [Fu 2017]; Pro-Arg-Tyr (a potato patatin-derived peptide, competitive inhibition) [Fu 2017]; Trp-Gly (a potato patatin-derived peptide, mixed-type inhibition) [Fu 2017]; Trp-Tyr-Thr (a peptide from hempseed, mixed-type inhibition) [Fu 2017]; Trp-Val-Tyr-Tyr (a peptide from hempseed, mixed-type inhibition) [Fu 2017]
Ki in Oryctolagus cuniculus: 0.0047 mM for epicatechin hexamer (pH 8.3, 37°C) [Actis-Goretta 2003]; 0.0056 mM for epicatechin tetramer (pH 8.3, 37°C) [Actis-Goretta 2003]; 0.0116 mM for epicatechin pentamer (pH 8.3, 37°C) [Actis-Goretta 2003]; 0.059 mM for epicatechin trimer (pH 8.3, 37°C) [Actis-Goretta 2003]; 0.124 mM for epicatechin dimer (pH 8.3, 37°C) [Actis-Goretta 2003]; 0.828 mM for epicatechin (pH 8.3, 37°C) [Actis-Goretta 2003]; 0.0000554 mM for captopril [Van Dyck 2003a]; 0.0144 mM for VVYPWTQRF (pH 7.5) [Fruitier-Arnaudin 2002]; 0.035 mM for angiotensin IV (pH 7.5) [Fruitier-Arnaudin 2002]; 0.01148 mM for Gly-Phe-Hyp-Gly-Thr-Hyp-Gly-Leu-Hyp-Gly-Phe (37°C, pH 8.3) [Saiga 2006]; 0.0266 mM for noncompetitive inhibitor [Qian 2007]; 0.0028 mM for LGFPTTKTYFPHF [Yu 2006]; 0.00843 mM for VVYPWT [Yu 2006]; 0.000083 mM for gluco-aurantioobtusin (in 50 mM Tris-HCl buffer (pH 7.5)) [Hyun 2009]; 0.00028 mM for lisinopril (pH 8.3, 37°C) [Ojeda 2010]; 0.0319 mM for delphinidin-3-O-sambubioside (pH 8.3, 37°C) [Ojeda 2010]; 0.0569 mM for cyanidin-3-O-sambubioside (pH 8.3, 37°C) [Ojeda 2010]; inhibition kinetics [Fu 2017]; 0.02825 mM for Pro-Arg-Tyr (pH and temperature not specified in the publication) [Fu 2017]; 0.20027 mM for Trp-Gly (pH and temperature not specified in the publication) [Fu 2017]
IC50 in Oryctolagus cuniculus: 0.00082 mM for Leu-Ile-Tyr (i.e. acein-2, isolated from tryptic hydrolysate of human plasma, non-competitive inhibitor, IC50: 0.00082 mM.) [Nakagomi 2000]; 0.01 mM for epicatechin hexamer (IC50: 0.01 mM, competitive) [Actis-Goretta 2003]; 0.012 mM for epicatechin tetramer (IC50: 0.012 mM, competitive) [Actis-Goretta 2003]; 0.025 mM for epicatechin pentamer (IC50: 0.025 mM, competitive) [Actis-Goretta 2003]; 0.126 mM for epicatechin trimer (IC50: 0.126 mM, competitive) [Actis-Goretta 2003]; 0.267 mM for epicatechin dimer (IC50: 0.267 mM, competitive) [Actis-Goretta 2003]; 1.593 mM for catechin (IC50: 1.593 mM, competitive) [Actis-Goretta 2003]; 1.781 mM for epicatechin (IC50: 1.781 mM, competitive) [Actis-Goretta 2003]; 0.07 mM for angiotensin IV (IC50: 0.07 mM) [Fruitier-Arnaudin 2002]; 0.0025 mM for Val-Trp (IC50: 0.0025 mM, uncompetitive) [Ono 2006]; 0.0047 mM for Ile-Trp (IC50: 0.0047 mM, non-competitive) [Ono 2006]; 0.0064 mM for Ala-Trp (IC50: 0.0064 mM, non-competitive) [Ono 2006]; 0.0098 mM for Met-Trp (IC50: 0.0098 mM, non-competitive) [Ono 2006]; 0.0136 mM for Phe-Leu (IC50: 0.0136 mM, non-competitive) [Ono 2006]; 0.0174 mM for Leu-Trp (IC50: 0.0174 mM, non-competitive) [Ono 2006]; 0.0341 mM for Trp-Leu (IC50: 0.0341 mM, non-competitive) [Ono 2006]; 0.0986 mM for Trp-Met (IC50: 0.0986 mM, competitive) [Ono 2006]; 0.2773 mM for Trp-Ala (IC50: 0.2773 mM, competitive) [Ono 2006]; 0.3832 mM for Leu-Phe (IC50: 0.3832 mM, competitive) [Ono 2006]; 0.5005 mM for Trp-Val (IC50: 0.5005 mM, competitive) [Ono 2006]; 0.0147 mM for Phe-Gly-Ala-Ser-Thr-Arg-Gly-Ala (IC50: 0.0147 mM, noncompetitive) [Je 2004]; 0.3 mM for epigallocatechin (IC50: about 0.3 mM) [Actis-Goretta 2006]; 1.2 mM for kaempferol (IC50: about 1.2 mM) [Actis-Goretta 2006]; 1.6 mM for resveratrol (IC50: about 1.6 mM) [Actis-Goretta 2006]; 1.6 mM for (+)-catechin (IC50: about 1.6 mM) [Actis-Goretta 2006]; 1.7 mM for gallic acid (IC50 : about 1.7 mM) [Actis-Goretta 2006]; 1.7 mM for caffeic acid (IC50: about 1.7 mM) [Actis-Goretta 2006]; 1.7 mM for (-)-epicatechin (IC50: about 1.7 mM) [Actis-Goretta 2006]; 1.8 mM for chlorogenic acid (IC50: about 1.8 mM) [Actis-Goretta 2006]; 2 mM for quercetin (IC50: about 2.0 mM) [Actis-Goretta 2006]; 0.026 mM for Gly-Phe-Hyp-Gly-Thr-Hyp-Gly-Leu-Hyp-Gly-Phe (IC50: 0.026 mM. Inhibitory peptide derived from chicken breast muscle) [Saiga 2006]; 0.171 mM for Phe-Hyp-Gly (IC50: 0.171 mM) [Saiga 2006]; 0.433 mM for Hyp-Gly-Phe (IC50: 0.433 mM) [Saiga 2006]
IC50 in Oryctolagus cuniculus: 0.00008 mM for 2''-hydroxynicotianamide (angiotensin-I converting enzyme inhibitor from buckwheat (Fagopyrum esculentum Moench) flour, IC50: 0.00008 mM) [Aoyagi 2006]; 0.000085 mM for nicotianamine (IC50: 0.000085 mM) [Aoyagi 2006]; 0.00028 mM for mugineic acid (IC50: 0.00028 mM) [Aoyagi 2006]; 0.0033 mM for (2S)-1-((3S)-3-amino-3-carboxypropyl)azetidine-2-carboxylic acid (IC50: 0.0033 mM) [Aoyagi 2006]; 0.008 mM for HERDPTHIKWGD (IC50: about 0.008 mM. Production kinetics of angiotensin-I converting enzyme inhibitory peptides from bonito meat in artificial gastric juice) [Hasan 2006]; 0.008 mM for PTHIKWGD (IC50: about 0.008 mM. Production kinetics of angiotensin-I converting enzyme inhibitory peptides from bonito meat in artificial gastric juice) [Hasan 2006]; 0.467 mM for SLVYPFPGPI [Losacco 2007]; 0.807 mM for NIPPLTQTPV [Losacco 2007]; 1.729 mM for DKIHPF [Losacco 2007]; 0.00001 mM for captopril [Huang 2006]; IC50-value of peptides purified from sunflower hydrolysate: 0.0023 mg/ml [Megias 2006]; 0.165 mM for Ala-Phe [Zhu 2007]; 0.57 mM for Trp-Tyr [Zhu 2007]; 0.72 mM for Tyr-Pro [Zhu 2007]; 0.0216 mM for Trp-Pro-Glu-Ala-Ala-Glu-Leu-Met-Met-Glu-Val-Asp-Pro [Qian 2007]; 0.25-4 mM for GQGGP [Koo 2006]; 0.00492 mM for LGFPTTKTYFPHF [Yu 2006]; 0.00602 mM for VVYPWT [Yu 2006]; 0.00002 mM for captopril (37°C) [Loizzo 2007]; 0.26 mM for kaempferol-3-O-beta-D-galactopyranoside (37°C) [Loizzo 2007]; 0.28 mM for apigenin (37°C) [Loizzo 2007]; 0.28 mM for luteolin-7-O-beta-D-glucopyranoside (37°C) [Loizzo 2007]; 0.29 mM for luteolin (37°C) [Loizzo 2007]; 0.31 mM for quercetin-3-O-alpha-L-arabinopyranoside (37°C) [Loizzo 2007]; 0.32 mM for kaempferol-3-O-alpha-L-arabinopyranoside (37°C) [Loizzo 2007]; 0.00000057 mM for lisinopril (using 3-hydroxybutyrylglycyl-glycyl-glycine as substrate, at 37°C) [Lam 2008]; 0.00000687 mM for captopril (using 3-hydroxybutyrylglycyl-glycyl-glycine as substrate, at 37°C) [Lam 2008]; 0.02956 mM for L-Val-L-Tyr (using 3-hydroxybutyrylglycyl-glycyl-glycine as substrate, at 37°C) [Lam 2008]; 0.00215 mM for L-Asp-L-Pro (in 0.02 mM sodium borate buffer (pH 8.3), at 37°C) [Wang 2008a]; 0.00403 mM for L-Ser-L-Thr (in 0.02 mM sodium borate buffer (pH 8.3), at 37°C) [Wang 2008a]; 0.00554 mM for Gly-L-Thr-Gly (in 0.02 mM sodium borate buffer (pH 8.3), at 37°C) [Wang 2008a]; 0.0294 mM for Gly-L-Ala-Hyp-Gly-L-Leu-Hyp-Gly-L-Pro (in 100 mM sodium borate buffer (pH 8.3), 500 mM NaCl, at 37°C) [Saiga 2008]; 0.0434 mM for Gly-L-Ile-Hyp-Gly-L-Glu-L-Arg-Gly-L-Pro-L-Val-Gly-L-Pro-L-Ser-Gly (in 100 mM sodium borate buffer (pH 8.3), 500 mM NaCl, at 37°C) [Saiga 2008]
IC50 in Oryctolagus cuniculus: 0.0456 mM for Gly-L-Ala-Hyp-Gly-L-Pro-L-Ala-Gly-L-Pro-Gly-Gly-L-Ile-Hyp-Gly-L-Glu-L-Arg-Gly (in 100 mM sodium borate buffer (pH 8.3), 500 mM NaCl, at 37°C) [Saiga 2008]; 0.0608 mM for Gly-L-Leu-Hyp-Gly-L-Ser-L-Arg-Gly-L-Glu-L-Arg-Gly-L-Leu-Hyp-Gly (in 100 mM sodium borate buffer (pH 8.3), 500 mM NaCl, at 37°C) [Saiga 2008]; 0.00659 mM for L-Val-L-Asp-L-Phe (in 100 mM potassium phosphate buffer containing 300 mM NaCl, at 37°C) [Majumder 2009]; 0.00876 mM for L-Glu-L-Arg-L-Tyr-L-Pro-L-Ile (in 100 mM potassium phosphate buffer containing 300 mM NaCl, at 37°C) [Majumder 2009]; 0.00878 mM for L-Ile-L-Pro-L-Phe (in 100 mM potassium phosphate buffer containing 300 mM NaCl, at 37°C) [Majumder 2009]; 0.01059 mM for L-Leu-L-Pro-L-Phe (in 100 mM potassium phosphate buffer containing 300 mM NaCl, at 37°C) [Majumder 2009]; 0.01798 mM for L-Met-L-Pro-L-Phe (in 100 mM potassium phosphate buffer containing 300 mM NaCl, at 37°C) [Majumder 2009]; 0.02338 mM for L-Tyr-L-Thr-L-Ala-Gly-L-Val (in 100 mM potassium phosphate buffer containing 300 mM NaCl, at 37°C) [Majumder 2009]; 0.02494 mM for L-Thr-L-Thr-L-Ile (in 100 mM potassium phosphate buffer containing 300 mM NaCl, at 37°C) [Majumder 2009]; 0.03024 mM for gluco-aurantioobtusin (in 50 mM Tris-HCl buffer (pH 7.5)) [Hyun 2009]; 0.0065 mM for L-Ala-L-Trp (in 0.1 mM sodium borate buffer, 0.3 mM NaCl, pH 8.3, at 37°C) [Pentzien 2008]; 0.0122 mM for L-Val-L-Tyr (in 0.1 mM sodium borate buffer, 0.3 mM NaCl, pH 8.3, at 37°C) [Pentzien 2008]; 0.051 mM for L-Val-L-Phe (in 0.1 mM sodium borate buffer, 0.3 mM NaCl, pH 8.3, at 37°C) [Pentzien 2008]; 2.527 mM for caffeic acid (pH 8.3, 37°C) [Geng 2010]; 3.129 mM for caffeoyl acetate (pH 8.3, 37°C) [Geng 2010]; 6.359 mM for resveratrol (pH 8.3, 37°C) [Geng 2010]; 10.9 mM for ferulic acid (pH 8.3, 37°C) [Geng 2010]; 15.08 mM for chlorogenic acid (pH 8.3, 37°C) [Geng 2010]; 0.213 mM for 5-(4-methoxy-3-nitrophenyl)-1-methyl-3-(3,4,5-trimethoxyphenyl)-4,5-dihydro-1H-pyrazole (37°C) [Bonesi 2010]; 0.219 mM for (2E)-3-(3-amino-4-methoxyphenyl)-1-(3,4,5-trimethoxyphenyl)prop-2-en-1-one (37°C) [Bonesi 2010]; 0.225 mM for (2E)-3-(4-hydroxy-3-methoxyphenyl)-1-(3,4,5-trimethoxyphenyl)prop-2-en-1-one (37°C) [Bonesi 2010]; 0.246 mM for (2E)-3-(3-hydroxy-4-methoxyphenyl)-1-(3,4,5-trimethoxyphenyl)prop-2-en-1-one (37°C) [Bonesi 2010]; 0.338 mM for (2E)-3-phenyl-1-(3,4,5-trimethoxyphenyl)prop-2-en-1-one (37°C) [Bonesi 2010]; 0.435 mM for 5-(4-methoxyphenyl)-1-methyl-3-(3,4,5-trimethoxyphenyl)-4,5-dihydro-1H-pyrazole (37°C) [Bonesi 2010]
IC50 in Oryctolagus cuniculus: 0.516 mM for (2E)-3-(4-methoxy-3-nitrophenyl)-1-(3,4,5-trimethoxyphenyl)prop-2-en-1-one (37°C) [Bonesi 2010]; 0.552 mM for (2E)-3-(3-hydroxy-4-nitrophenyl)-1-(3,4,5-trimethoxyphenyl)prop-2-en-1-one (37°C) [Bonesi 2010]; 0.57 mM for (2E)-3-(3-fluoro-4-methoxyphenyl)-1-(3,4,5-trimethoxyphenyl)prop-2-en-1-one (37°C) [Bonesi 2010]; 0.574 mM for (2E)-3-(3-methoxyphenyl)-1-(3,4,5-trimethoxyphenyl)prop-2-en-1-one (37°C) [Bonesi 2010]; 0.599 mM for 5-[1-methyl-3-(3,4,5-trimethoxyphenyl)-4,5-dihydro-1H-pyrazol-5-yl]-2-nitrophenol (37°C) [Bonesi 2010]; 0.622 mM for (2E)-3-(4-methoxyphenyl)-1-(3,4,5-trimethoxyphenyl)prop-2-en-1-one (37°C) [Bonesi 2010]; 0.674 mM for 2-methoxy-4-[1-methyl-3-(3,4,5-trimethoxyphenyl)-4,5-dihydro-1H-pyrazol-5-yl]phenol (37°C) [Bonesi 2010]; 0.749 mM for 2-methoxy-5-[1-methyl-3-(3,4,5-trimethoxyphenyl)-4,5-dihydro-1H-pyrazol-5-yl]aniline (37°C) [Bonesi 2010]; 0.762 mM for 2-methoxy-5-[1-methyl-3-(3,4,5-trimethoxyphenyl)-4,5-dihydro-1H-pyrazol-5-yl]phenol (37°C) [Bonesi 2010]; 0.77 mM for 5-(3-fluoro-4-methoxyphenyl)-1-methyl-3-(3,4,5-trimethoxyphenyl)-4,5-dihydro-1H-pyrazole (37°C) [Bonesi 2010]; 0.805 mM for 1-methyl-5-phenyl-3-(3,4,5-trimethoxyphenyl)-4,5-dihydro-1H-pyrazole (37°C) [Bonesi 2010]; 0.889 mM for 5-(3-methoxyphenyl)-1-methyl-3-(3,4,5-trimethoxyphenyl)-4,5-dihydro-1H-pyrazole (37°C) [Bonesi 2010]; IC50 value of alcalase hydrolysate of Brachionus rotundiformis inhibitory peptides for ACE inhibitory activity is 0.63 mg/ml [Lee 2009]; 0.00964 mM for Asp-Asp-Thr-Gly-His-Asp-Phe-Glu-Asp-Thr-Gly-Glu-Ala-Met [Lee 2009]; 0.0000014 mM for captopril (37°C) [An 2010]; 0.068 mM for puqienine E (37°C) [An 2010]; 0.6 mM for puqienine B (37°C) [An 2010]; 1 mM for puqienine A (37°C) [An 2010]; 0.0000092 mM for captopril (pH 8.3, 37°C) [Kwon 2010]; 0.1388 mM for cyanidin-3-O-beta-D-glucoside (pH 8.3, 37°C) [Kwon 2010]; 0.0018 mM for lisinopril (pH 8.3, 37°C) [Ojeda 2010]; 0.1178 mM for cyanidin-3-O-sambubioside (pH 8.3, 37°C) [Ojeda 2010]; 0.1416 mM for delphinidin-3-O-sambubioside (pH 8.3, 37°C) [Ojeda 2010]; 2.17 mM for plantainoside D [Geng 2009]; 2.46 mM for isoacteoside [Geng 2009]; 2.47 mM for plantamajoside [Geng 2009]; 2.69 mM for acteoside [Geng 2009]; 0.23 mM for Tannic acid (37°C, pH not specified in the publication) [Al Shukor 2013]; 0.415 mM for quercetin (37°C, pH not specified in the publication) [Al Shukor 2013]; 0.472 mM for rutin (37°C, pH not specified in the publication) [Al Shukor 2013]; 0.512 mM for kaempferol (37°C, pH not specified in the publication) [Al Shukor 2013]
IC50 in Oryctolagus cuniculus: 0.667 mM for apigenin (37°C, pH not specified in the publication) [Al Shukor 2013]; 0.97 mM for resveratrol (37°C, pH not specified in the publication) [Al Shukor 2013]; 1.1 mM for phloretin (37°C, pH not specified in the publication) [Al Shukor 2013]; 1.12 mM for pyrogallol (37°C, pH not specified in the publication) [Al Shukor 2013]; 1.381 mM for epicatechin (37°C, pH not specified in the publication) [Al Shukor 2013]; 2 mM for ellagic acid (37°C, pH not specified in the publication) [Al Shukor 2013]; 2.1 mM for caffeic acid (37°C, pH not specified in the publication) [Al Shukor 2013]; 2.8 mM for 4-coumaric acid (37°C, pH not specified in the publication) [Al Shukor 2013]; 3.7 mM for gallic acid (37°C, pH not specified in the publication) [Al Shukor 2013]; 4.4 mM for ferulic acid (37°C, pH not specified in the publication) [Al Shukor 2013]; 5.07 mM for protocatechuic acid (37°C, pH not specified in the publication) [Al Shukor 2013]; 5.95 mM for 4-hydroxybenzoic acid (37°C, pH not specified in the publication) [Al Shukor 2013]; 6.2 mM for benzoic acid (37°C, pH not specified in the publication) [Al Shukor 2013]; 7.7 mM for catechol (37°C, pH not specified in the publication) [Al Shukor 2013]; 8 mM for vanillic acid (37°C, pH not specified in the publication) [Al Shukor 2013]; 8.5 mM for trans-cinnamic acid (37°C, pH not specified in the publication) [Al Shukor 2013]; 9.3 mM for syringic acid (37°C, pH not specified in the publication) [Al Shukor 2013]; 0.09533 mM for Pro-Arg-Tyr (pH and temperature not specified in the publication) [Fu 2017]; 0.11234 mM for Trp-Gly (pH and temperature not specified in the publication) [Fu 2017]
KM in Oryctolagus cuniculus: 0.07 mM for angiotensin I [Soffer 1976]; 2.3 mM for hippuryl-Lys-Leu [Soffer 1976]; 0.09 mM for angiotensin I (enzyme from testis and lung) [Soffer 1983]; 2.6 mM for hippuryl-His-Leu (enzyme from lung and testis) [Soffer 1983, El-Dorry 1982]; 0.0097 mM for Asn-Arg-Val-Tyr-Ile-His-Pro-(NO2)Phe-His-Leu [Massey 1976]; 0.023 mM for Tyr-Ile-His-Pro-(NO2)Phe-His-Leu [Massey 1976]; 0.047 mM for Gly-Ile-His-Pro-(NO2)Phe-His-Leu [Massey 1976]; 0.057 mM for Gly-Pro-(NO2)Phe-His-Leu [Massey 1976]; 0.067 mM for benzyloxycarbonyl-(NO2)Phe-His-Leu [Massey 1976]; 0.067 mM for His-Pro-(NO2)Phe-His-Leu [Massey 1976]; 0.069 mM for acetyl-His-Pro-(NO2)Phe-His-Leu [Massey 1976]; 0.146 mM for Pro-(NO2)Phe-His-Leu [Massey 1976]; 0.009 mM for angiotensin I (enzyme from lung and testis) [El-Dorry 1982]; 1.16 mM for N-hippuryl-His-Leu (kinetic study by capillary electrophoresis) [Van Dyck 2003b]; 0.0308 mM for angiotensin I [de Deus Teixeira 2007]; 0.0381 mM for TOAC1-angiotensin I [de Deus Teixeira 2007]; 0.0472 mM for TOAC3-angiotensin I [de Deus Teixeira 2007]; kinetics [Ojeda 2010]
kcat in Oryctolagus cuniculus: 9.1 s-1 for bradykinin [Soffer 1976]; 13.2 s-1 for angiotensin I [Soffer 1976]; 257 s-1 for hippuryl-His-Leu [Soffer 1976, Das 1975]; 12 s-1 for angiotensin I (enzyme from testis) [Soffer 1983]; 13.5 s-1 for angiotensin I (enzyme from lung) [Soffer 1983, El-Dorry 1982]; 302 s-1 for hippuryl-His-Leu (enzyme from lung) [Soffer 1983, El-Dorry 1982]; 308 s-1 for hippuryl-His-Leu (enzyme from testis) [Soffer 1983]; 210 s-1 for furanacryloyl-L-Phe-Gly-Gly [Bull 1985]; 13.2 s-1 for angiotensin I (enzyme from testis) [El-Dorry 1982]; 2.56 s-1 for TOAC3-angiotensin I [de Deus Teixeira 2007]; 5.83 s-1 for TOAC1-angiotensin I [de Deus Teixeira 2007]; 7.88 s-1 for angiotensin I [de Deus Teixeira 2007]
Specific activity in Oryctolagus cuniculus: 22 µmol/min/mg [Cheung 1973]; 167 µmol/min/mg [El-Dorry 1982]; 0.1639 µmol/min/mg (angiotensin I) [Nishimura 1976]; 21.9 µmol/min/mg (hippuryl-His-Leu) [Nishimura 1976]; 89 µmol/min/mg [Das 1975]
Function in Oryctolagus cuniculus: physiological function (ACE plays an important role in the renin-angiotensin system) [Geng 2010]; physiological function (ACE is involved in corneal angiogenesis) [Sharma 2010]

References:
[Soffer 1976] Soffer, R.L. Angiotensin-converting enzyme and the regulation of vasoactive peptides (1976), Annu. Rev. Biochem., 45, 73-94.
[Cheung 1973] Cheung, H.S.; Cushman, D.W. Inhibition of homogeneous angiotensin-converting enzyme of rabbit lung by synthetic venom peptides of Bothrops jararaca (1973), Biochim. Biophys. Acta, 293, 451-463.
[Soffer 1983] Soffer, R.L.; El-Dorry, H.A. Angiotensin-converting enzyme: immunologic, structural, and developmental aspects (1983), Fed. Proc., 42, 2735-2739.
[Massey 1976] Massey, T.H.; Fessler, D.C. Substrate binding properties of converting enzyme using a series of p-nitrophenylalanyl derivatives of angiotensin I (1976), Biochemistry, 15, 4906-4912.
[Bull 1985] Bull, H.G.; Thornberry, N.A.; Cordes, E.H. Purification of angiotensin-converting enzyme from rabbit lung and human plasma by affinity chromatography (1985), J. Biol. Chem., 260, 2963-2972.
[El-Dorry 1982] El-Dorry, H.A.; Bull, H.G.; Iwata, K.; Thornberry, N.A.; Cordes, E.H.; Soffer, R.L. Molecular and catalytic properties of rabbit testicular dipeptidyl carboxypeptidase (1982), J. Biol. Chem., 257, 14128-14133.
[Nishimura 1976] Nishimura, K.; Hiwada, K.; Ueda, E.; Kokubu, T. Solubilization of angiotensin I-coverting enzyme from rabbit lung using trypsin treatment (1976), Biochim. Biophys. Acta, 452, 144-150.
[Das 1975] Das, M.; Soffer, R.L. Pulmonary angiotensin-converting enzyme. Structural and catalytic properties (1975), J. Biol. Chem., 250, 6762-6768.
[Nakagomi 2000] Nakagomi, K.; Yamada, R.; Ebisu, H.; Sadakane, Y.; Akizawa, T.; Tanimura, T. Isolation of acein-2, a novel angiotensin-I-converting enzyme inhibitory peptide derived from a tryptic hydrolysate of human plasma (2000), FEBS Lett., 467, 235-238.
[Actis-Goretta 2003] Actis-Goretta, L.; Ottaviani, J.I.; Keen, C.L.; Fraga, C.G. Inhibition of angiotensin converting enzyme (ACE) activity by flavan-3-ols and procyanidins (2003), FEBS Lett., 555, 597-600.
[Van Dyck 2003a] Van Dyck, S.; Novakova, S.; Van Schepdael, A.; Hoogmartens, J. Inhibition study of angiotensin converting enzyme by capillary electrophoresis after enzymatic reaction at capillary inlet (2003), J. Chromatogr. A, 1013, 149-156.
[Van Dyck 2003b] Van Dyck, S.; Vissers, S.; Van Schepdael, A.; Hoogmartens, J. Kinetic study of angiotensin converting enzyme activity by capillary electrophoresis after in-line reaction at the capillary inlet (2003), J. Chromatogr. A, 986, 303-311.
[Fruitier-Arnaudin 2002] Fruitier-Arnaudin, I.; Cohen, M.; Bordenave, S.; Sannier, F.; Piot, J.M. Comparative effects of angiotensin IV and two hemorphins on angiotensin-converting enzyme activity (2002), Peptides, 23, 1465-1470.
[Ono 2006] Ono, S.; Hosokawa, M.; Miyashita, K.; Takahashi, K. Inhibition properties of dipeptides from salmon muscle hydrolysate on angiotensin I-converting enzyme (2006), Int. J. Food Sci. Technol., 41, 383-386.
[Je 2004] Je, J.Y.; Park, P.J.; Kwon, J.Y.; Kim, S.K. A novel angiotensin I converting enzyme inhibitory peptide from Alaska pollack (Theragra chalcogramma) frame protein hydrolysate (2004), J. Agric. Food Chem., 52, 7842-7845.
[Actis-Goretta 2006] Actis-Goretta, L.; Ottaviani, J.I.; Fraga, C.G. Inhibition of angiotensin converting enzyme activity by flavanol-rich foods (2006), J. Agric. Food Chem., 54, 229-234.
[Saiga 2006] Saiga, A.; Okumura, T.; Makihara, T.; Katsuda, S.; Morimatsu, F.; Nishimura, T. Action mechanism of an angiotensin I-converting enzyme inhibitory peptide derived from chicken breast muscle (2006), J. Agric. Food Chem., 54, 942-945.
[Aoyagi 2006] Aoyagi, Y. An angiotensin-I converting enzyme inhibitor from buckwheat (Fagopyrum esculentum Moench) flour (2006), Phytochemistry, 67, 618-621.
[Hasan 2006] Hasan, F.; Kitagawa, M.; Kumada, Y.; Hashimoto, N.; Shiiba, M.; Katoh, S.; Terashima, M. Production kinetics of angiotensin-I converting enzyme inhibitory peptides from bonito meat in artificial gastric juice (2006), Process Biochem., 41, 505-511.
[Losacco 2007] Losacco, M.; Gallerani, R.; Gobbetti, M.; Minervini, F.; De Leo, F. Production of active angiotensin-I converting enzyme inhibitory peptides derived from bovine beta-casein by recombinant DNA technologies (2007), Biotechnol. J., 2, 1425-1434.
[Huang 2006] Huang, D.; Hou, W.; Chen, H.; Lin, Y. Sweet potato (Ipomoea batatas (L.) Lam. Tainong 57) storage root mucilage exhibited angiotensin converting enzyme inhibitory activity in vitro (2006), Bot. Stud., 47, 397-402.
[de Deus Teixeira 2007] de Deus Teixeira, L.G.; Bersanetti, P.A.; Schreier, S.; Carmona, A.K.; Nakaie, C.R. Analogues containing the paramagnetic amino acid TOAC as substrates for angiotensin I-converting enzyme (2007), FEBS Lett., 581, 2411-2415.
[Megias 2006] Megias, C.; Pedroche, J.; Yust, M.d.e.l.M.; Alaiz, M.; Giron-Calle, J.; Millan, F.; Vioque, J. Affinity purification of angiotensin converting enzyme inhibitory peptides using immobilized ACE (2006), J. Agric. Food Chem., 54, 7120-7124.
[Zhu 2007] Zhu, X.L.; Matsui, T.; Watanabe, K.; Shiraishi, K.; Ueki, T.; Matsumoto, K. Simultaneous determination of Angiotensin I-converting enzyme inhibitory peptides in tryptic casein hydrolysate by high-performance liquid chromatography combined with a replicate heart-cut column-switching technique (2007), J. Agric. Food Chem., 55, 8367-8371.
[Qian 2007] Qian, Z.J.; Je, J.Y.; Kim, S.K. Antihypertensive effect of angiotensin i converting enzyme-inhibitory peptide from hydrolysates of Bigeye tuna dark muscle, Thunnus obesus (2007), J. Agric. Food Chem., 55, 8398-8403.
[Koo 2006] Koo, K.; Lee, D.; Kim, J.; Yu, H.; Park, J.; Lee, J. Production and characterization of antihypertensive angiotensin I-converting enzyme inhibitor from Pholiota adiposa (2006), J. Microbiol. Biotechnol., 16, 757-763.
[Yu 2006] Yu, Y.; Hu, J.; Miyaguchi, Y.; Bai, X.; Du, Y.; Lin, B. Isolation and characterization of angiotensin I-converting enzyme inhibitory peptides derived from porcine hemoglobin (2006), Peptides, 27, 2950-2956.
[Loizzo 2007] Loizzo, M.R.; Said, A.; Tundis, R.; Rashed, K.; Statti, G.A.; Hufner, A.; Menichini, F. Inhibition of angiotensin converting enzyme (ACE) by flavonoids isolated from Ailanthus excelsa (Roxb) (Simaroubaceae) (2007), Phytother. Res., 21, 32-36.
[Lam 2008] Lam, l.e..H.; Shimamura, T.; Manabe, S.; Ishiyama, M.; Ukeda, H. Assay of angiotensin I-converting enzyme-inhibiting activity based on the detection of 3-hydroxybutyrate with water-soluble tetrazolium salt (2008), Anal. Sci., 24, 1057-1060.
[Wang 2008a] Wang, Y.K.; He, H.L.; Chen, X.L.; Sun, C.Y.; Zhang, Y.Z.; Zhou, B.C. Production of novel angiotensin I-converting enzyme inhibitory peptides by fermentation of marine shrimp Acetes chinensis with Lactobacillus fermentum SM 605 (2008), Appl. Microbiol. Biotechnol., 79, 785-791.
[Saiga 2008] Saiga, A.; Iwai, K.; Hayakawa, T.; Takahata, Y.; Kitamura, S.; Nishimura, T.; Morimatsu, F. Angiotensin I-converting enzyme-inhibitory peptides obtained from chicken collagen hydrolysate (2008), J. Agric. Food Chem., 56, 9586-9591.
[Maekinen 2008] Maekinen, S.; Kelloniemi, J.; Pihlanto, A.; Maekinen, K.; Korhonen, H.; Hopia, A.; Valkonen, J.P. Inhibition of angiotensin converting enzyme I caused by autolysis of potato proteins by enzymatic activities confined to different parts of the potato tuber (2008), J. Agric. Food Chem., 56, 9875-9883.
[Wu 2008] Wu, J.; Muir, A.D. Isoflavone content and its potential contribution to the antihypertensive activity in soybean angiotensin I converting enzyme inhibitory peptides (2008), J. Agric. Food Chem., 56, 9899-9904.
[Majumder 2009] Majumder, K.; Wu, J. Angiotensin I converting enzyme inhibitory peptides from simulated in vitro gastrointestinal digestion of cooked eggs (2009), J. Agric. Food Chem., 57, 471-477.
[Hyun 2009] Hyun, S.K.; Lee, H.; Kang, S.S.; Chung, H.Y.; Choi, J.S. Inhibitory activities of Cassia tora and its anthraquinone constituents on angiotensin-converting enzyme (2009), Phytother. Res., 23, 178-184.
[Pentzien 2008] Pentzien, A.K.; Meisel, H. Transepithelial transport and stability in blood serum of angiotensin-I-converting enzyme inhibitory dipeptides (2008), Z. Naturforsch. C, 63, 451-459.
[Geng 2010] Geng, F.; He, Y.; Yang, L.; Wang, Z. A rapid assay for angiotensin-converting enzyme activity using ultra-performance liquid chromatography-mass spectrometry (2010), Biomed. Chromatogr., 24, 312-317.
[Bonesi 2010] Bonesi, M.; Loizzo, M.R.; Statti, G.A.; Michel, S.; Tillequin, F.; Menichini, F. The synthesis and angiotensin converting enzyme (ACE) inhibitory activity of chalcones and their pyrazole derivatives (2010), Bioorg. Med. Chem. Lett., 20, 1990-1993.
[Lee 2009] Lee, J.K.; Hong, S.; Jeon, J.K.; Kim, S.K.; Byun, H.G. Purification and characterization of angiotensin I converting enzyme inhibitory peptides from the rotifer, Brachionus rotundiformis (2009), Biores. Technol., 100, 5255-5259.
[Wu 2009] Wu, J.; Aluko, R.E.; Muir, A.D. Production of angiotensin I-converting enzyme inhibitory peptides from defatted canola meal (2009), Biores. Technol., 100, 5283-5287.
[Fida 2009] Fida, H.M.; Kumada, Y.; Terashima, M.; Katsuda, T.; Katoh, S. Tandem multimer expression of angiotensin I-converting enzyme inhibitory peptide in Escherichia coli (2009), Biotechnol. J., 4, 1345-1356.
[An 2010] An, J.J.; Zhou, J.L.; Li, H.J.; Jiang, Y.; Li, P. Puqienine E: an angiotensin converting enzyme inhibitory steroidal alkaloid from Fritillaria puqiensis (2010), Fitoterapia, 81, 149-152.
[Guang 2009a] Guang, C.; Phillips, R.D. Purification, activity and sequence of angiotensin I converting enzyme inhibitory peptide from alcalase hydrolysate of peanut flour (2009), J. Agric. Food Chem., 57, 10102-10106.
[Cheung 2009] Cheung, I.W.; Nakayama, S.; Hsu, M.N.; Samaranayaka, A.G.; Li-Chan, E.C. Angiotensin-I converting enzyme inhibitory activity of hydrolysates from oat (Avena sativa) proteins by in silico and in vitro analyses (2009), J. Agric. Food Chem., 57, 9234-9242.
[Kwon 2010] Kwon, E.K.; Lee, D.Y.; Lee, H.; Kim, D.O.; Baek, N.I.; Kim, Y.E.; Kim, H.Y. Flavonoids from the buds of Rosa damascena inhibit the activity of 3-hydroxy-3-methylglutaryl-coenzyme a reductase and angiotensin I-converting enzyme (2010), J. Agric. Food Chem., 58, 882-886.
[Ojeda 2010] Ojeda, D.; Jimenez-Ferrer, E.; Zamilpa, A.; Herrera-Arellano, A.; Tortoriello, J.; Alvarez, L. Inhibition of angiotensin convertin enzyme (ACE) activity by the anthocyanins delphinidin- and cyanidin-3-O-sambubiosides from Hibiscus sabdariffa (2010), J. Ethnopharmacol., 127, 7-10.
[Sharma 2010] Sharma, A.; Bettis, D.I.; Cowden, J.W.; Mohan, R.R. Localization of angiotensin converting enzyme in rabbit cornea and its role in controlling corneal angiogenesis in vivo (2010), Mol. Vis., 16, 720-728.
[Geng 2009] Geng, F.; Yang, L.; Chou, G.; Wang, Z. Bioguided isolation of angiotensin-converting enzyme inhibitors from the seeds of Plantago asiatica L (2009), Phytother. Res., 24, 1088-1094.
[Lam 2009] Lam, l.e..H.; Shimamura, T.; Ishiyama, M.; Ukeda, H. Flow injection analysis of angiotensin I-converting enzyme inhibitory activity with enzymatic reactors (2009), Talanta, 79, 1130-1134.
[Al Shukor 2013] Al Shukor, N.; Van Camp, J.; Gonzales, G.B.; Staljanssens, D.; Struijs, K.; Zotti, M.J.; Raes, K.; Smagghe, G. Angiotensin-converting enzyme inhibitory effects by plant phenolic compounds: a study of structure activity relationships (2013), J. Agric. Food Chem., 61, 11832-11839.
[Fu 2017] Fu, Y.; Alashi, A.M.; Young, J.F.; Therkildsen, M.; Aluko, R.E. Enzyme inhibition kinetics and molecular interactions of patatin peptides with angiotensin I-converting enzyme and renin (2017), Int. J. Biol. Macromol., 101, 207-213 .